EC 1.16.3.1: ferroxidase (BRENDA) (part 6 of 6)
Reaction: 4 Fe(II) + 4 H+ + O2 = 4 Fe(III) + 2 H2O

Protein in Desulfovibrio desulfuricans: bfr (Q93PP9) [Toussaint 2009]
Cloning in Desulfovibrio desulfuricans: overexpressed via plasmid in Escherichia coli strain BL21-Gold (DE3) [Toussaint 2009]
Names used in Desulfovibrio desulfuricans: bacterioferritin [Toussaint 2009]; DdBfr (Desulfovibrio desulfuricans bacterioferritin) [Toussaint 2009]

Protein in Ovis aries: sheep [Calabrese 1988, Musci 1990]
Natural substrates and products in Ovis aries: Fe2+ + H+ + O2 -> Fe3+ + H2O [Calabrese 1988, Musci 1990]
KM in Ovis aries: 0.15 mM for Fe2+ [Musci 1990]

Protein in Streptococcus sanguinis: studied in [Havukainen 2008]
Metals and ions in Streptococcus sanguinis: Iron [Havukainen 2008]
Inhibitors (-) in Streptococcus sanguinis: Zinc (residues H40 and H44 form a zinc-binding site present in all known Streptococcus suis Dpr variants and in Streptococcus pneumoniae, Streptococcus gordonii, Listeria innocua, and Streptococcus sanguinis Dpr proteins) [Havukainen 2008]

Protein in Archaeoglobus fulgidus: AF_0834 (O29424) [Johnson 2005]
Crystal structure in Archaeoglobus fulgidus: structure of the ferritin at 2.1 and 2.7 A resolution for the native and iron bound proteins, respectively. X-ray crystallographic data indicate that the metal ion binding mode, secondary and tertiary structure of the enzyme closely resemble those of bacterial and eukaryotic H-type ferritins. However, the tetrahedral quarternary structure of the enzyme is unprecedented in its symmetry and in the presence of four large pores in the ferritin shell [Johnson 2005]
Names used in Archaeoglobus fulgidus: AfFtn [Johnson 2005]

Protein in Acidomyces acidophilus 26774: M9PLY0 [Boonen 2014]
Natural substrates and products in Acidomyces acidophilus 26774: 4 Fe(II) + 4 H+ + O2 -> 4 Fe(III) + 2 H2O [Boonen 2014]
Substrates and products in Acidomyces acidophilus 26774: AaMco1 has ferroxidase activity. AaMco1 is also able to oxidize the N,N-dimethyl-pphenylenediamine dihydrochloride (DMPPDA) compound. Ferroxidase activity of the purified protein is measured by the ferrozine assay. No activity with 2,2'-azinobis(3-ethylbenzthiazoline-6-sulfonate) (ABTS), 2,6-dimethoxyphenol, and 2-L-ascorbic acid [Boonen 2014]

Protein in Rattus norvegicus Wistar: Cp (P13635) [Kostevich 2016]
Natural substrates and products in Rattus norvegicus Wistar: 4 Fe(II) + 4 H+ + O2 -> 4 Fe(III) + 2 H2O [Kostevich 2016]; both in vitro and in vivo ceruloplasmin is able to form the specific complex with lactoferrin, the cationic transferrin of exocrine secretions and secretory granules of neutrophils [Kostevich 2016]

Protein in Chlorobaculum tepidum ATCC 49652 / DSM 12025 / NBRC 103806 / TLS: ftn (Q8KBP5) (i.e. Chlorobaculum tepidum) [Brito 2014]
Natural substrates and products in Chlorobaculum tepidum ATCC 49652 / DSM 12025 / NBRC 103806 / TLS: 4 Fe(II) + 4 H+ + O2 -> 4 Fe(III) + 2 H2O [Brito 2014]
Substrates and products in Chlorobaculum tepidum ATCC 49652 / DSM 12025 / NBRC 103806 / TLS: 4 Fe(II) + 4 H+ + O2 -> 4 Fe(III) + 2 H2O (recombinant Chlorobium tepidum ferritin is able to oxidize iron using ferroxidase activity) [Brito 2014]

Protein in Saccharomyces cerevisiae ATCC 204508: FET3 (P38993) [Stoj 2003]
Natural substrates and products in Saccharomyces cerevisiae ATCC 204508: 4 Fe(II) + 4 H+ + O2 -> 4 Fe(III) + 2 H2O (the enzyme is required for iron homeostasis. It also plays a major role in maintaining the cuprous/cupric redox balance) [Stoj 2003]
Substrates and products in Saccharomyces cerevisiae ATCC 204508: 4 Fe(II) + 4 H+ + O2 -> 4 Fe(III) + 2 H2O (similar kinetic activity towards Cu+ as substrate. The ferroxidase and cuprous oxidase activities are due to the same electron transfer site on the enzyme) [Stoj 2003]

Protein in Rana sp.: frog [Frieden 1976]
Natural substrates and products in Rana sp.: Fe2+ + H+ + O2 -> Fe3+ + H2O [Frieden 1976]

Protein in Helicobacter pylori YS39: HP-NAP from strain YS39 differs from HP-NAP from strain 26695 at four residues, E46G, V59A, I73L, and Y101H [Yokoyama 2014]
Natural substrates and products in Helicobacter pylori YS39: the neutrophil-activating protein has a di-nuclear ferroxidase center and shows ferroxidase activity [Yokoyama 2014]

Protein in Halobacterium salinarum ATCC 29341: B0R7W1 [Zeth 2016]
Natural substrates and products in Halobacterium salinarum ATCC 29341: 4 Fe(II) + 4 H+ + O2 -> 4 Fe(III) + 2 H2O [Zeth 2016]

Protein in Myxococcus xanthus DK 1622: encA (Q1D6H4) [Zeth 2016]
Natural substrates and products in Myxococcus xanthus DK 1622: 4 Fe(II) + 4 H+ + O2 -> 4 Fe(III) + 2 H2O [Zeth 2016]

Protein in Streptomyces coelicolor ATCC BAA-471 / A3(2) / M145: dpsA (Q9R408) [Zeth 2016]
Natural substrates and products in Streptomyces coelicolor ATCC BAA-471 / A3(2) / M145: 4 Fe(II) + 4 H+ + O2 -> 4 Fe(III) + 2 H2O [Zeth 2016]

Protein in Vibrio cholerae B33: A0A0H3Q5A5 [Zeth 2016]
Natural substrates and products in Vibrio cholerae B33: 4 Fe(II) + 4 H+ + O2 -> 4 Fe(III) + 2 H2O [Zeth 2016]

Protein in Mycobacterium tuberculosis H37Rv: mmcO (I6WZK7) [Rowland 2013]
Natural substrates and products in Mycobacterium tuberculosis H37Rv: Fe(II) + 4 H+ + O2 -> Fe(III) + 2 H2O [Rowland 2013]

Protein in Escherichia coli K12: cueO (P36649) [Singh 2011]
Substrates and products in Escherichia coli K12: 4 Fe(II) + 4 H+ + O2 -> 4 Fe(III) + 2 H2O (Cu(II) stimulated Fe(II) oxidase activity. The enzyme also oxidizes Cu+ and is required for copper homeostasis in Escherichia coli) [Singh 2011]

Protein in no activity in Rana catesbeiana: bullfrog [Frieden 1976]

Protein in Chlamydomonas reinhardtii 17D-: studied in [Chen 2008]

References:
[Frieden 1976] Frieden, E.; Hsieh, H.S. Ceruloplasmin: the copper transport protein with essential oxidase activity (1976), Adv. Enzymol. Relat. Areas Mol. Biol., 44, 187-236.
[Calabrese 1988] Calabrese, L.; Carbonaro, M.; Musci, G. Chicken ceruloplasmin. Evidence in support of a trinuclear cluster involving type 2 and 3 copper centers (1988), J. Biol. Chem., 263, 6480-6483.
[Musci 1990] Musci, G.; Carbonaro, M.; Adriani, A.; Lania, A.; Galtieri, A.; Calabrese, L. Unusual stability properties of a reptilian ceruloplasmin (1990), Arch. Biochem. Biophys., 279, 8-13.
[Havukainen 2008] Havukainen, H.; Haataja, S.; Kauko, A.; Pulliainen, A.T.; Salminen, A.; Haikarainen, T.; Finne, J.; Papageorgiou, A.C. Structural basis of the zinc- and terbium-mediated inhibition of ferroxidase activity in Dps ferritin-like proteins (2008), Protein Sci., 17, 1513-1521.
[Chen 2008] Chen, J.C.; Hsieh, S.I.; Kropat, J.; Merchant, S.S. A ferroxidase encoded by FOX1 contributes to iron assimilation under conditions of poor iron nutrition in Chlamydomonas (2008), Eukaryot. Cell, 7, 541-545.
[Toussaint 2009] Toussaint, L.; Cuypers, M.G.; Bertrand, L.; Hue, L.; Romao, C.V.; Saraiva, L.M.; Teixeira, M.; Meyer-Klaucke, W.; Feiters, M.C.; Crichton, R.R. Comparative Fe and Zn K-edge X-ray absorption spectroscopic study of the ferroxidase centres of human H-chain ferritin and bacterioferritin from Desulfovibrio desulfuricans (2009), J. Biol. Inorg. Chem., 14, 35-49.
[Johnson 2005] Johnson, E.; Cascio, D.; Sawaya, M.R.; Gingery, M.; Schröder, I. Crystal structures of a tetrahedral open pore ferritin from the hyperthermophilic archaeon Archaeoglobus fulgidus (2005), Structure, 13, 637-648.
[Boonen 2014] Boonen, F.; Vandamme, A.M.; Etoundi, E.; Pigneur, L.M.; Housen, I. Identification and characterization of a novel multicopper oxidase from Acidomyces acidophilus with ferroxidase activity (2014), Biochimie, 102, 37-46 .
[Kostevich 2016] Kostevich, V.A.; Sokolov, A.V.; Kozlov, S.O.; Vlasenko, A.Y.; Kolmakov, N.N.; Zakharova, E.T.; Vasilyev, V.B. Functional link between ferroxidase activity of ceruloplasmin and protective effect of apo-lactoferrin studying rats kept on a silver chloride diet (2016), Biometals, 29, 691-704 .
[Yokoyama 2014] Yokoyama, H.; Fujii, S. Structures and metal-binding properties of Helicobacter pylori neutrophil-activating protein with a di-nuclear ferroxidase center (2014), Biomolecules, 4, 600-615 .
[Brito 2014] Brito, C.; Matias, C.; Gonzalez-Nilo, F.D.; Watt, R.K.; Yevenes, A. The C-terminal regions have an important role in the activity of the ferroxidase center and the stability of Chlorobium tepidum ferritin (2014), Protein J., 33, 211-220 .
[Zeth 2016] Zeth, K.; Hoiczyk, E.; Okuda, M. Ferroxidase-mediated iron oxide biomineralization novel pathways to multifunctional nanoparticles (2016), Trends Biochem. Sci., 41, 190-203 .
[Stoj 2003] Stoj, C.; Kosman, D.J. Cuprous oxidase activity of yeast Fet3p and human ceruloplasmin implication for function (2003), FEBS Lett., 554, 422-426 .
[Rowland 2013] Rowland, J.L.; Niederweis, M. A multicopper oxidase is required for copper resistance in Mycobacterium tuberculosis (2013), J. Bacteriol., 195, 3724-3373 .
[Singh 2011] Singh, S.K.; Roberts, S.A.; McDevitt, S.F.; Weichsel, A.; Wildner, G.F.; Grass, G.B.; Rensing, C.; Montfort, W.R. Crystal structures of multicopper oxidase CueO bound to copper(I) and silver(I) functional role of a methionine-rich sequence (2011), J. Biol. Chem., 286, 37849-3757 .